S-adenosylmethioninamine biosynthesis in Yersinia pestis bv. Antiqua (strain Angola)

Class: Amine and polyamine biosynthesis

Sub-pathway: S-adenosylmethioninamine from S-adenosyl-L-methionine
Step 1 of 1: S-adenosylmethionine decarboxylase proenzyme, gene speD (YpAngola_A1024), UniProt A9R1H5, EC 4.1.1.50
  S-adenosyl-L-methionine + H(+) = S-adenosyl 3-(methylsulfanyl)propylamine + CO2 [RHEA:15981]
  Cofactors: pyruvate
  Function: Catalyzes the decarboxylation of S-adenosylmethionine to S-adenosylmethioninamine (dcAdoMet), the propylamine donor required for the synthesis of the polyamines spermine and spermidine from the diamine putrescine.
  Evidence for the pathway: by sequence model
